EC 5.1.3.7: UDP-N-acetylglucosamine 4-epimerase (BRENDA) (part 2 of 2)
Reaction: UDP-N-acetyl-alpha-D-glucosamine = UDP-N-acetyl-alpha-D-galactosamine

Function (continued):
- physiological function (UDP-galactose 4-epimerase (GalE) is an essential enzyme involved in polysaccharide synthesis. GalE is a key enzyme for the processes of eukaryotic and prokaryotic protein glycosylation and the production or secretion of virulence factors in many bacterial pathogens. It is an important virulence factor in many bacterial pathogens. The two genes, galEsp1 and galEsp2, are responsible for galactose metabolism in pathogenic Streptococcus pneumoniae TIGR4. Both GalESp1 and GalESp2 catalyze the epimerization of UDP-Glc/UDP-Gal, but only GalESp2 catalyzes the epimerization of UDP-GlcNAc/UDP-GalNAc. Enzyme GalESp2 has a 3fold higher epimerase activity toward UDP-Glc/UDP-Gal than GalESp1); Streptococcus pneumoniae [Chen 2018]
- physiological function (UDP-galactose-4-epimerase (GALE) is a key enzyme catalyzing the interconversion of UDP-glucose and UDP-galactose, as well as UDP-N-acetylglucosamine and UDP-N-acetylgalactosamine, which are all precursors for the proteoglycans (PGs) synthesis. Role of GALE in PGs synthesis of human articular chondrocytes, the GALE expression in osteoarthritis, and the regulation of GALE expression by interleukin-1beta, overview. GALE mRNA expression is stimulated by interleukin-1beta in early phase, but suppressed in late phase, while the suppression of GALE expression induced by interleukin-1beta is mainly mediated by stress-activated protein kinase/c-Jun N-terminal kinase pathway. Both SAP/JNK inhibitor SP600125 and p38 MAPK inhibitor SB203580 attenuate the suppression of interleukin-1beta on GAG synthesis and GALE mRNA expression of chondrocyte. Critical role of GALE in maintaining cartilage homeostasis); Homo sapiens [Wen 2014]
- physiological function (gene is important to biofilm formation because of its involvement in epimerizing UDP-N-acetylgalactosamine for exopolysaccharide biosynthesis); Thermus thermophilus [Niou 2009]
- physiological function (the epimerase is required to produce N-acetyl-galactosamine for BclA oligosaccharide biosynthesis, a collagen-like glycoprotein, UDP-GlcNAc 4-epimerase encoded by the BAS5304 gene is required for the synthesis of GalNAc in sporulating cells and that GlcNAc can replace GalNAc in the synthesis of BclA oligosaccharides); Bacillus anthracis [Dong 2009]

Expression:
- spores produced by a mutant strain lacking the enzyme still contain normal levels of BclA-attached oligosaccharides, monosaccharide analysis of the oligosaccharides reveals that N-acetylglucosamine had replaced N-acetylgalactosamine, significant levels of gene transcripts are detected only during sporulation, an observation consistent with a role for this gene in exosporium assembly, gene expression during sporulation appears to be biphasic; Bacillus anthracis [Dong 2009]
- down-regulated (GALE mRNA expression is stimulated by interleukin-1beta in early phase, but suppressed in late phase, while the suppression of GALE expression induced by interleukin-1beta is mainly mediated by stress-activated protein kinase/c-Jun N-terminal kinase pathway. Both SAP/JNK inhibitor SP600125 and p38 MAPK inhibitor SB203580 attenuate the suppression of interleukin-1beta on GAG synthesis and GALE mRNA expression of chondrocyte); Homo sapiens [Wen 2014]
- up-regulated (GALE mRNA expression is stimulated by interleukin-1beta in early phase, but suppressed in late phase, while the suppression of GALE expression induced by interleukin-1beta is mainly mediated by stress-activated protein kinase/c-Jun N-terminal kinase pathway); Homo sapiens [Wen 2014]
- up-regulated (overexpression in Thermus thermophilus HB27 leads to an increased capacity of biofilm production); Thermus thermophilus [Niou 2009]

Localisation:
- cell wall; Priestia megaterium [Nishikawa 1986]
- cytoplasm; Bacillus subtilis [Estrela 1991]

Source tissue:
- cartilage (embryonic); Gallus gallus [Davidson 1966]
- cartilage (from the knee joints); Homo sapiens [Wen 2014]
- CHO cell (ldlD cells are deficient in UDP-N-acetylglucosamine 4-epimerase); Cricetulus griseus [Kingsley 1986]
- chondrocyte; Homo sapiens [Wen 2014]
- colon; Rattus norvegicus [Hutton 1987]
- gastric mucosa; Rattus norvegicus [Kosaka 1994]
- gastric mucosa (membrane); Homo sapiens [Glowacka 1978]
- liver (activity increases after transient mild inflammation produced by the subcutaneous injection of either carageenan or monosodium urate crystals); Rattus norvegicus [Hutton 1987]
- plasmodium (UDP-N-acetylglucosamine 4-epimerase increases during spherulation, microplasmodium); Physarum polycephalum [Hiatt 1974]
- sporulating cell (specific activity of the enzyme increases at the later stage of sporulation); Priestia megaterium [Nishikawa 1986]
- submandibular gland; Sus scrofa [Piller 1982]
- trophozoite (encysting trophozoite, enzyme responsible for galactosamine synthesis from glucose, induced during encystment); Giardia intestinalis [Macechko 1992]

Variants:
- a gne-deficient mutant completely lacks UDPGalNAc 4-epimerase activity and has UDP-Gal 4-epimerase activity in after growth on D-glucose or D-galactose that is not significantly different from that of the wild-type strain. Mutation increases the surface hydrophobicity, produces deep alterations in the outer membrane architecture, and results in noticeable increases in the sensitivity to microcidal peptides, to eel and human sera, and to phagocytosis/opsonophagocytosis. Significant attenuation of virulence for eels and mice is observed with the mutant; Vibrio vulnificus [Valiente 2008]
- silencing gene GALE with specific siRNAs in human chondrocytes; Homo sapiens [Wen 2014]
- A209H (mutant enzyme shows very limited epimerization activity with UDP-N-acetyl-D-glucosamine and UDP-N-acetyl-D-galactosamine and slightly reduced epimerization activity with UDP-D-glucose and UDP-D-galactose); Pseudomonas aeruginosa [Demendi 2005]
- A209H (site-directed mutagenesis, the mutation results in limited ability to epimerize acetylated residues); Pseudomonas aeruginosa [Beerens 2015]
- A209H (unlike the wild-type enzyme the mutant enzyme is more efficient in catalyzing the reaction with the non-acetylated hexoses UDP-glucose and UDP-galactose than in catalyzing epimerization of UDP-N-acetyl-D-glucosamine and UDP-N-acetyl-D-galactosamine); Pseudomonas aeruginosa [Ishiyama 2004]
- A209N (mutant enzyme shows slightly reduced epimerization activity with UDP-N-acetyl-D-glucosamine and UDP-N-acetyl-D-galactosamine and very limited epimerization activity with UDP-D-glucose and UDP-D-galactose); Pseudomonas aeruginosa [Demendi 2005]
- A209N (site-directed mutagenesis, the mutation enhances the specificity for acetylated substrates accompanied by a lower catalytic efficiency); Pseudomonas aeruginosa [Beerens 2015]
- C300Y (site-directed mutagenesis, the mutation results in decreased activity toward UDP-GlcNAc and UDP-GalNAc); Streptococcus pneumoniae [Chen 2018]
- G102K (mutant enzyme shows slightly reduced epimerization activity with UDP-N-acetyl-D-glucosamine and UDP-N-acetyl-D-galactosamine and no epimerization activity with UDP-D-glucose and UDP-D-galactose); Pseudomonas aeruginosa [Demendi 2005]
- G102K (site-directed mutagenesis, the mutation slightly reduces activity on acetylated substrates and almost abolishes activity on non-acetylated substrates); Pseudomonas aeruginosa [Beerens 2015]
- G102K/Q201E (site-directed mutagenesis, as a result of the introduction of both mutations at the same time, a salt bridge is formed, which results in a rescue of the activity for acetylated substrates, probably due to restoration of the slight distortion that is observed in both single mutants); Pseudomonas aeruginosa [Beerens 2015]
- G118A/G119A (site-directed mutagenesis, the mutant shows highly reduced activity with UDP-N-acetylglucosamine and reduced activity with UDP-Gal, the mutant's substrate specificity is shifted toward non-acetylated substrates); Marinithermus hydrothermalis [Beerens 2013]
- G188S/G119S (site-directed mutagenesis, the mutant shows highly reduced activity with UDP-N-acetylglucosamine and reduced activity with UDP-Gal, the mutant's substrate specificity is shifted toward non-acetylated substrates); Marinithermus hydrothermalis [Beerens 2013]
- H305A (site-directed mutagenesis, structure determination and analysis, the mutant shows reduced activity with UDP-N-acetylglucosamine); Escherichia coli [Bhatt 2011b]
- K86G (site-directed mutagenesis, the mutation abolishes the ability of the enzyme to transform UDP-Glc/UDP-Gal completely); Streptococcus pneumoniae [Chen 2018]
- Q201E (mutant enzyme shows slightly epimerization activity with UDP-N-acetyl-D-glucosamine and UDP-N-acetyl-D-galactosamine similar to wild-type activity and very limited epimerization activity with UDP-D-Glc and UDP-D-Gal); Pseudomonas aeruginosa [Demendi 2005]
- Q201E (site-directed mutagenesis, the mutation slightly reduces activity on acetylated substrates and almost abolishes activity on non-acetylated substrates); Pseudomonas aeruginosa [Beerens 2015]
- Q201E/G102K (mutant enzyme shows slightly reduced epimerization activity with UDP-N-acetyl-D-glucosamine and UDP-N-acetyl-D-galactosamine, no epimerization activity with UDP-D-glucose and very limited activity with UDP-D-galactose); Pseudomonas aeruginosa [Demendi 2005]
- S116A (site-directed mutagenesis, the mutant shows highly reduced activity with UDP-N-acetylglucosamine and reduced activity with UDP-Gal, the mutant's substrate specificity is shifted toward non-acetylated substrates); Marinithermus hydrothermalis [Beerens 2013]
- S143A (mutant enzyme shows epimerization activity with UDP-N-acetyl-D-glucosamine and UDP-N-acetyl-D-galactosamine similar to wild-type enzyme and no epimerization activity with UDP-D-glucose and UDP-D-galactose); Pseudomonas aeruginosa [Demendi 2005]
- S144K (mutant enzyme shows no epimerization activity with UDP-N-acetyl-D-glucosamine/UDP-N-acetyl-D-galactosamine and UDP-D-glucose/UDP-D-galactose); Pseudomonas aeruginosa [Demendi 2005]
- S144T/H305A (site-directed mutagenesis, the mutant shows highly reduced activity with UDP-N-acetylglucosamine); Escherichia coli [Bhatt 2011b]
- S144T/R304G/H305A (site-directed mutagenesis, the mutant shows highly reduced activity with UDP-N-acetylglucosamine); Escherichia coli [Bhatt 2011b]
- S144T/R304G/H305A/S306Y (site-directed mutagenesis, the mutant shows no activity with either UDP-GlcNAc or UDP-Glc); Escherichia coli [Bhatt 2011b]
- S279Y (site-directed mutagenesis, the mutant shows highly reduced activity with UDP-N-acetylglucosamine and reduced activity with UDP-Gal, the mutant's substrate specificity is shifted toward non-acetylated substrates); Marinithermus hydrothermalis [Beerens 2013]
- S301Y (site-directed mutagenesis, the mutation in KfoA results in loss of UDP-GlcNAc/UDP-GalNAc conversion activity); Escherichia coli [Zhu 2018]
- S306Y (completely inactive mutant enzyme); Pseudomonas aeruginosa [Ishiyama 2004]
- S306Y (site-directed mutagenesis, the mutation allows a switch from group 2 to group 1 and forms steric clashes between the group 3 epimerases and their substrates, which results in the observed loss of activity); Plesiomonas shigelloides [Beerens 2015]
- S306Y (site-directed mutagenesis, the mutation allows a switch from group 2 to group 1 and forms steric clashes between the group 3 epimerases and their substrates, which results in the observed loss of activity. The S306Y mutation in WbpP totally abolishes the activity of the enzyme); Pseudomonas aeruginosa [Beerens 2015]
- T117S (site-directed mutagenesis, the mutant shows highly reduced activity with UDP-N-acetylglucosamine and reduced activity with UDP-Gal, the mutant's substrate specificity is shifted toward non-acetylated substrates); Marinithermus hydrothermalis [Beerens 2013]

Subunits:
- enzyme structure analysis, overview; Thermotoga maritima [Shin 2015]
- sequence comparisons and structure homology modeling, overview. The enzyme's catalytic triad contains a threonine residue (Thr117) instead of the usual serine; Marinithermus hydrothermalis [Beerens 2013]
- x * 38000, about, recombinant His-tagged enzyme, SDS-PAGE; Streptococcus pneumoniae [Chen 2018]
- dimer; Pseudomonas aeruginosa [Creuzenet 2000]
- dimer x-ray crystallography; Plesiomonas shigelloides [Bhatt 2011a]
- homodimer; Pseudomonas aeruginosa [Ishiyama 2004]
- homodimer (2 * 34899, calculated from sequence); Thermotoga maritima [Shin 2015]
- homodimer (2 * 35000, SDS-PAGE); Thermotoga maritima [Shin 2015]
- homodimer (2 * 35000, recombinant His6-tagged enzyme, SDS-PAGE, 2 * 34899, sequence calculation); Thermotoga maritima [Shin 2015]

Molecular weight:
- 35000 Da (determined by SDS-PAGE and MALDI-TOF mass spectrometry); Thermus thermophilus [Niou 2009]
- 37800 Da (predicted by amino acid sequence); Bacillus anthracis [Dong 2009]
- 42000 Da; Giardia intestinalis [Lopez 2007]
- 62000 Da (gel filtration); Bacillus subtilis [Yamamoto 1985]
- 70000 Da (gel filtration); Thermotoga maritima [Shin 2015]
- 70000 Da (recombinant His6-tagged enzyme, gel filtration); Thermotoga maritima [Shin 2015]
- 80000 Da (gel filtration); Pseudomonas aeruginosa [Creuzenet 2000]

pH optimum:
- 6.8-7.6 (substrate UDP-GlcNAc); Giardia intestinalis [Lopez 2007]
- 7; Giardia intestinalis, Thermotoga maritima [Macechko 1992, Shin 2015]
- 7 (assay at); Escherichia coli [Zhu 2018]
- 7-7.5; Marinithermus hydrothermalis [Beerens 2013]
- 7-9; Bacillus subtilis, Pseudomonas aeruginosa [Yamamoto 1985, Creuzenet 2000]
- 8 (assay at); Escherichia coli, Streptococcus pneumoniae [Bhatt 2011b, Chen 2018]
- 8-8.5; Physarum polycephalum, Gallus gallus [Hiatt 1974, Davidson 1966]
- 8-9; Homo sapiens [Glowacka 1978]

pH range:
- 5-10 (over 50% of maximal activity within this range); Thermotoga maritima [Shin 2015]
- 5-10 (pH 5.0: about 50% of maximal activity, pH 10: about 55% of maximal activity); Thermotoga maritima [Shin 2015]
- 6-8 (over 95% of maximal activity within this range); Thermotoga maritima [Shin 2015]
- 6-9 (over 50% of maximal activity at pH 6.0 and pH 9.0); Marinithermus hydrothermalis [Beerens 2013]

Temperature optimum:
- 30-35 °C (without NAD+); Bacillus subtilis [Yamamoto 1985]
- 37 °C; Pseudomonas aeruginosa [Creuzenet 2000]
- 37 °C (assay at); Escherichia coli, Streptococcus pneumoniae [Bhatt 2011b, Zhu 2018, Chen 2018]
- 40-45 °C (in presence of 1 mM NAD+); Bacillus subtilis [Yamamoto 1985]
- 70 °C; Marinithermus hydrothermalis [Beerens 2013]
- 80 °C; Thermotoga maritima [Shin 2015]

Temperature range:
- 10-50 °C (20% of maximal activity at 10°C and at 50°C); Pseudomonas aeruginosa [Creuzenet 2000]
- 30-100 °C (30°C: 53% of the maximal activity, 100°C: 90% of maximal activity); Thermotoga maritima [Shin 2015]
- 30-100 °C (over 50% of maximal activity within this range); Thermotoga maritima [Shin 2015]

pI:
- 5.72 (sequence calculation); Thermotoga maritima [Shin 2015]

pH stability:
- 7.5-9 (4°C, stable); Bacillus subtilis [Yamamoto 1985]

Thermal stability:
- 30-70 °C (GalESp2, pH 8.0, stable at); Streptococcus pneumoniae [Chen 2018]
- 45 °C (half-life is 13.5 h); Marinithermus hydrothermalis [Beerens 2013]
- 50 °C (pH 7.5, 15 min, 65% loss of activity in presence of 1 mM NAD+, in absence of NAD+ complete loss of activity); Bacillus subtilis [Yamamoto 1985]
- 60 °C (half-life is 23 min); Marinithermus hydrothermalis [Beerens 2013]
- 70 °C (3 h, no significant decrease in activity); Thermotoga maritima [Shin 2015]
- 70 °C (purified recombinant His6-tagged enzyme, no significant decrease in enzyme activity after 3 h); Thermotoga maritima [Shin 2015]
- 80 °C (3 h, the enzyme retains more than 85% of its original activity); Thermotoga maritima [Shin 2015]
- 80 °C (purified recombinant His6-tagged enzyme, retains more than 85% of its original activity under standard assay conditions after 3 h); Thermotoga maritima [Shin 2015]
- 80 °C (treatment at 80 °C for 30 min reduces the enzyme activity by 78%); Thermus thermophilus [Niou 2009]
- 90 °C (40 min, almost 50% of its original activity); Thermotoga maritima [Shin 2015]
- 90 °C (enzyme is stable at 90°C; after incubating at this temperature for 10 min, 90% of the enzymatic activity remains); Thermus thermophilus [Niou 2009]
- 90 °C (purified recombinant His6-tagged enzyme, retains 50% of its original activity under standard assay conditions after 40 min); Thermotoga maritima [Shin 2015]

Stability:
- 2-mercaptoethanol stabilizes the enzyme increasing its lifetime in the reaction mixture by 50%; Pseudomonas aeruginosa [Creuzenet 2000]

Crystal structure:
- hanging drop vapor diffusion method, crystal structure of the enzyme (TMGalE) and the enzyme bound to UDP-glucose is determined at resolutions of 1.9 A and 2.0 A, respectively; Thermotoga maritima [Shin 2015]
- hanging drop vapor diffusion method, crystal structure of the enzyme in complex with cofactor and either UDP-glucose or UDP-N-acetyl-D-galactosamine, determined at 2.5 and 2.1 A, crystals belong to the space group P222(1), with unit cell dimensions of a = 61 A, b = 96 A, and c = 140 A; Pseudomonas aeruginosa [Ishiyama 2004]
- microbatch under oil method, using 250 mM ammonium sulfate, 100 mM Bis-Tris pH 6.5, (25% w/v) PEG 3350; Plesiomonas shigelloides [Bhatt 2011a]
- purified recombinant mutant H305A enzyme, best by microbatch under oil set up and hanging drop vapor diffusion method, from a solution containing 25% PEG 3350, 0.2 M ammonium sulfate, cryoprotection by 15-20% glycerol, X-ray diffraction structure determination and analysis at 2.10 A resolution; Escherichia coli [Bhatt 2011b]
- purified recombinant unbound enzyme TMGalE, and TMGalE bound to UDP-Glc, X-ray diffraction structure determination and analysis at 1.9-2.0 A resolution; Thermotoga maritima [Shin 2015]

Cloning:
- expression in Escherichia coli; Campylobacter jejuni, Bacillus anthracis [Bernatchez 2005, Dong 2009]
- expression in in Escherichia coli; Thermotoga maritima [Shin 2015]
- expression of the enzyme obtained from HB8 strain in Escherichia coli as His-tagged protein; Thermus thermophilus [Niou 2009]
- gene galE, expression of N-termminally His6-tagged wild-type and mutant enzymes in Escherichia coli strain BL21(DE3); Marinithermus hydrothermalis, Escherichia coli [Beerens 2013, Bhatt 2011b]
- gene GALE, real-time quantitative PCR expression analysis in chondrocytes; Homo sapiens [Wen 2014]
- gene galE, sequence comparisons, recombinant expression of His6-tagged enzyme in Escherichia coli strain BL21(DE3), recombinant expression in and functional complementation of enzyme-deficient Escherichia coli strain BW25113 DELTAgalE; Thermotoga maritima [Shin 2015]
- gene galEsp2 or galE-2, sequence comparisons, recombinant expression of His-tagged wild-type and mutant enzymes in Escherichia coli strain BL21(DE3); Streptococcus pneumoniae [Chen 2018]
- gene gne, phylogenetic analysis; Escherichia coli, Yersinia pseudotuberculosis, Yersinia enterocolitica [Cunneen 2013]
- gene gne2, phylogenetic analysis; Escherichia coli [Cunneen 2013]
- gene kfoA, a homologue isoenzyme of GalE (EC 5.1.3.2), genetic organization in the K4 capsular gene cluster, sequence comparisons; Escherichia coli [Zhu 2018]

Purification:
- by using nickel-nitrilotriacetic acid affinity chromatography and gel filtration; Bacillus anthracis [Dong 2009]
- by using nickel-NTA affinity chromatography; Thermus thermophilus [Niou 2009]
- MalE-Gne fusion protein; Campylobacter jejuni [Bernatchez 2005]
- nickel-Sepharose column chromatography; Plesiomonas shigelloides [Bhatt 2011a]
- recombinant enzyme; Homo sapiens [Winans 2002]
- recombinant His-tagged wild-type and mutant enzymes from Escherichia coli strain BL21(DE3) by nickel affinity chromatography to homogeneity; Streptococcus pneumoniae [Chen 2018]
- recombinant His6-tagged enzyme from Escherichia coli strain BL21(DE3) by nickel affinity chromatography and gel filtration; Thermotoga maritima [Shin 2015]
- recombinant N-termminally His6-tagged wild-type and mutant enzymes from Escherichia coli strain BL21(DE3) by nickel affinity chromatography; Marinithermus hydrothermalis, Escherichia coli [Beerens 2013, Bhatt 2011b]

Application:
- medicine (mutant deficient for gne shows increased surface hydrophobicity, produces deep alterations in the outer membrane architecture, and displays noticeable increases in the sensitivity to microcidal peptides, to eel and human sera, and to phagocytosis/opsonophagocytosis. Significant attenuation of virulence for eels and mice is observed with the mutant, which is correlated with the loss of the O-antigen lipopolysaccharide, while the capsule is maintained); Vibrio vulnificus [Valiente 2008]
- synthesis (large scale preparation of UDP-N-acetylgalactosamine from UDP-N-acetylglucosamine by means of microbial enzymes); Bacillus subtilis [Yamamoto 1981]
- synthesis (method for the enzymatic synthesis of UDP-N-acetylgalactosamine from UDP-N-acetylglucosamine, which is commercially available and inexpensive); Sus scrofa [Piller 1982]

Names used:
- cf. EC 5.1.3.2; Thermotoga maritima, Homo sapiens, Streptococcus pneumoniae [Shin 2015, Wen 2014, Chen 2018]
- Galactowaldenase; Homo sapiens [Wen 2014]
- GalE; Thermus thermophilus, Marinithermus hydrothermalis, Thermotoga maritima, Homo sapiens, Streptococcus pneumoniae [Niou 2009, Beerens 2013, Shin 2015, Wen 2014, Chen 2018]
- galE-2; Streptococcus pneumoniae [Chen 2018]
- GalESp2; Streptococcus pneumoniae [Chen 2018]
- GNE; Campylobacter jejuni, Escherichia coli, Yersinia pseudotuberculosis, Yersinia enterocolitica [Bernatchez 2005, Cunneen 2013]
- Gne epimerase; Escherichia coli, Yersinia pseudotuberculosis, Yersinia enterocolitica [Cunneen 2013]
- group 3 epimerase; Plesiomonas shigelloides, Pseudomonas aeruginosa [Beerens 2015]
- KfoA; Escherichia coli [Zhu 2018]
- TM0509; Thermotoga maritima [Shin 2015]
- TMGalE; Thermotoga maritima [Shin 2015]
- UAE; Giardia intestinalis [Lopez 2007]
- UDP-galactose 4-epimerase; Streptococcus pneumoniae [Chen 2018]
- UDP-galactose-4-epimerase; Homo sapiens [Wen 2014]
- UDP-GalNAc 4-epimerase; Plesiomonas shigelloides, Escherichia coli [Bhatt 2011a, Bhatt 2011b]
- UDP-Glc(NAc) 4-epimerase; Marinithermus hydrothermalis [Beerens 2013]
- UDP-GlcNAc 4-epimerase; Pseudomonas aeruginosa [Beerens 2015]
- UDP-GlcNAc epimerase; Escherichia coli, Yersinia pseudotuberculosis, Yersinia enterocolitica [Cunneen 2013]
- UDP-GlcNAc/Glc 4-epimerase (bifunctional enzyme); Campylobacter jejuni [Bernatchez 2005]
- UDP-hexose 4-epimerase; Plesiomonas shigelloides, Thermotoga maritima, Pseudomonas aeruginosa [Bhatt 2011a, Shin 2015, Beerens 2015]
- UDP-N-acetylglucosamine 4'-epimerase (member of the short-chain dehydrogenase/reductase superfamily); Giardia intestinalis [Lopez 2007]
- UDP-N-acetylglucosamine 4-epimerase; Bacillus anthracis [Dong 2009]
- UDP-N-acetylglucosamine-4'-epimerase; Thermus thermophilus [Niou 2009]
- UDP-sugar 4-epimerase; Plesiomonas shigelloides, Pseudomonas aeruginosa [Beerens 2015]
- UDPGlcNAc 4-epimerase; Plesiomonas shigelloides [Beerens 2015]
- WbgU; Plesiomonas shigelloides, Escherichia coli [Bhatt 2011a, Bhatt 2011b, Beerens 2015]
- WbPP; Pseudomonas aeruginosa [Creuzenet 2000, Demendi 2005, Ishiyama 2004, Beerens 2015]

References:
[Nishikawa 1986] Nishikawa, J.; Iwawaki, H.; Takubo, Y.; Nishihara, T.; Kondo, M. Appearance of uridine 5'-diphospho-N-acetylglucosamine-4-epimerase during sporulation of Bacillus megaterium (1986), Microbiol. Immunol., 30, 1085-1093.
[Kingsley 1986] Kingsley, D.M.; Kozarsky, K.F.; Hobbie, L.; Krieger, M. Reversible defects in O-linked glycosylation and LDL receptor expression in a UDP-Gal/UDP-GalNAc 4-epimerase deficient mutant (1986), Cell, 44, 749-759.
[Yamamoto 1985] Yamamoto, K.; Kondo, Y.; Kumagai, H.; Tochikura, T. Purification and some properties of UDP-N-acetylglucosamine 4-epimerase from Bacillus subtilis (1985), Agric. Biol. Chem., 49, 603-609.
[Piller 1982] Piller, F.; Eckhardt, A.E.; Hill, R.L. The preparation of UDP-N-acetylgalactosamine from UDP-N-acetylglucosamine employing UDP-N-acetylglucosamine-4-epimerase (1982), Anal. Biochem., 127, 171-177.
[Yamamoto 1981] Yamamoto, K.; Kawai, H.; Tochikura, T. Preparation of uridine diphosphate-N-acetylgalactosamine from uridine diphosphate-N-acetylglucosamine by using microbial enzymes (1981), Appl. Environ. Microbiol., 41, 392-395.
[Glowacka 1978] Glowacka, D.; Zwierz, K.; Gindzienski, A.; Galasinski, W. The metabolism of UDP-N-acetyl-D-glucosamine in the human gastric mucous membrane. II. The activity of UDP-N-acetylglucosamine 4-epimerase (E.C. 5.1.3.7) (1978), Biochem. Med., 19, 202-210.
[Hiatt 1974] Hiatt, W.R.; Whiteley, H.R. Activity of uridine diphosphate N-acetylglucosamine-4-epimerase during spherulation of Physarum polycephalum (1974), J. Bacteriol., 118, 761-763.
[Davidson 1966] Davidson, E.A. UDP-N-acetyl-D-glucosamine 4-epimerase (1966), Methods Enzymol., 8, 277-281.
[Estrela 1991] Estrela, A.I.; Pooley, H.M.; de Lencastre, H.; Karamata, D. Genetic and biochemical characterization of Bacillus subtilis 168 mutants specifically blocked in the synthesis of the teichoic acid poly(3-O-beta-D-glucopyranosyl-N-acetylgalactosamine 1-phosphate): gneA, a new locus, is associated with UDP-N-acetylglucosamine 4-epimerase activity (1991), J. Gen. Microbiol., 137, 943-950.
[Macechko 1992] Macechko, P.T.; Steimle, P.A.; Lindmark, D.G.; Erlandsen, S.L.; Jarroll, E.L. Galactosamine-synthesizing enzymes are induced when Giardia encysts (1992), Mol. Biochem. Parasitol., 56, 301-310.
[Hutton 1987] Hutton, C.W.; Corfield, A.P.; Clamp, J.R.; Dieppe, P.A. The gut in the acute response: changes in colonic and hepatic enzyme activity in response to dermal inflammation in the rat (1987), Clin. Sci., 73, 165-169.
[Kosaka 1994] Kosaka, N.; Tanaka, H.; Ishii, A.; Shuto, K. Effect of 5-[2-(diethylamino)ethyl]amino-5,11-dihydro[1]benzoxepino[3,4-b]pyridine trihydrochloride (KW-5805) on the biosynthesis of rat gastric mucus (1994), Nippon Yakurigaku Zasshi, 104, 459-468.
[Winans 2002] Winans, K.A.; Bertozzi, C.R. An inhibitor of the human UDP-GlcNAc 4-epimerase identified from a uridine-based library: a strategy to inhibit O-linked glycosylation (2002), Chem. Biol., 9, 113-129.
[Creuzenet 2000] Creuzenet, C.; Belanger, M.; Wakarchuk, W.W.; Lam, J.S. Expression, purification, and biochemical characterization of WbpP, a new UDP-GlcNAc C4 epimerase from Pseudomonas aeruginosa serotype O6 (2000), J. Biol. Chem., 275, 19060-19067.
[Demendi 2005] Demendi, M.; Ishiyama, N.; Lam, J.S.; Berghuis, A.M.; Creuzenet, C. Towards a better understanding of the substrate specificity of the UDP-N-acetylglucosamine C4 epimerase WbpP (2005), Biochem. J., 389, 173-180.
[Ishiyama 2004] Ishiyama, N.; Creuzenet, C.; Lam, J.S.; Berghuis, A.M. Crystal structure of WbpP, a genuine UDP-N-acetylglucosamine 4-epimerase from Pseudomonas aeruginosa: substrate specificity in udp-hexose 4-epimerases (2004), J. Biol. Chem., 279, 22635-22642.
[Bernatchez 2005] Bernatchez, S.; Szymanski, C.M.; Ishiyama, N.; Li, J.; Jarrell, H.C.; Lau, P.C.; Berghuis, A.M.; Young, N.M.; Wakarchuk, W.W. A single bifunctional UDP-GlcNAc/Glc 4-epimerase supports the synthesis of three cell surface glycoconjugates in Campylobacter jejuni (2005), J. Biol. Chem., 280, 4792-4802.
[Lopez 2007] Lopez, A.B.; Sener, K.; Trosien, J.; Jarroll, E.L.; van Keulen, H. UDP-N-acetylglucosamine 4-epimerase from the intestinal protozoan Giardia intestinalis lacks UDP-glucose 4-epimerase activity (2007), J. Eukaryot. Microbiol., 54, 154-160.
[Valiente 2008] Valiente, E.; Jimenez, N.; Merino, S.; Tomas, J.M.; Amaro, C. Vibrio vulnificus biotype 2 serovar E gne but not galE is essential for lipopolysaccharide biosynthesis and virulence (2008), Infect. Immun., 76, 1628-1638.
[Niou 2009] Niou, Y.K.; Wu, W.L.; Lin, L.C.; Yu, M.S.; Shu, H.Y.; Yang, H.H.; Lin, G.H. Role of galE on biofilm formation by Thermus spp. (2009), Biochem. Biophys. Res. Commun., 390, 313-318.
[Dong 2009] Dong, S.; Chesnokova, O.N.; Turnbough, C.L.; Pritchard, D.G. Identification of the UDP-N-acetylglucosamine 4-epimerase involved in exosporium protein glycosylation in Bacillus anthracis (2009), J. Bacteriol., 191, 7094-7101.
[Bhatt 2011a] Bhatt, V.S.; Guo, C.Y.; Guan, W.; Zhao, G.; Yi, W.; Liu, Z.J.; Wang, P.G. Altered architecture of substrate binding region defines the unique specificity of UDP-GalNAc 4-epimerases (2011), Protein Sci., 20, 856-866.
[Beerens 2013] Beerens, K.; Soetaert, W.; Desmet, T. Characterization and mutational analysis of the UDP-Glc(NAc) 4-epimerase from Marinithermus hydrothermalis (2013), Appl. Microbiol. Biotechnol., 97, 7733-7740.
[Bhatt 2011b] Bhatt, V.S.; Guan, W.; Xue, M.; Yuan, H.; Wang, P.G. Insights into role of the hydrogen bond networks in substrate recognition by UDP-GalNAc 4-epimerases (2011), Biochem. Biophys. Res. Commun., 412, 232-237.
[Cunneen 2013] Cunneen, M.M.; Liu, B.; Wang, L.; Reeves, P.R. Biosynthesis of UDP-GlcNAc, UndPP-GlcNAc and UDP-GlcNAcA involves three easily distinguished 4-epimerase enzymes, Gne, Gnu and GnaB (2013), PLoS ONE, 8, e67646.
[Zhu 2018] Zhu, H.M.; Sun, B.; Li, Y.J.; Meng, D.H.; Zheng, S.; Wang, T.T.; Wang, F.S.; Sheng, J.Z. KfoA, the UDP-glucose-4-epimerase of Escherichia coli strain O5 K4 H4, shows preference for acetylated substrates (2018), Appl. Microbiol. Biotechnol., 102, 751-761 .
[Shin 2015] Shin, S.; Choi, J.; Di Luccio, E.; Lee, Y.; Lee, S.; Lee, S.; Lee, S.; Lee, D. The structural basis of substrate promiscuity in UDP-hexose 4-epimerase from the hyperthermophilic Eubacterium Thermotoga maritima (2015), Arch. Biochem. Biophys., 585, 39-51 .
[Wen 2014] Wen, Y.; Qin, J.; Deng, Y.; Wang, H.; Magdalou, J.; Chen, L. The critical role of UDP-galactose-4-epimerase in osteoarthritis modulating proteoglycans synthesis of the articular chondrocytes (2014), Biochem. Biophys. Res. Commun., 452, 906-911 .
[Chen 2018] Chen, L.L.; Han, D.L.; Zhai, Y.F.; Wang, J.H.; Wang, Y.F.; Chen, M. Characterization and mutational analysis of two UDP-galactose 4-epimerases in Streptococcus pneumoniae TIGR4 (2018), Biochemistry (Moscow), 83, 37-44 .
[Beerens 2015] Beerens, K.; Soetaert, W.; Desmet, T. UDP-hexose 4-epimerases a view on structure, mechanism and substrate specificity (2015), Carbohydr. Res., 414, 8-14 .